MNXR201111: reaction in the MetaNetX namespace

Reaction: diphosphate + (Z)-beta-farnesene = (2E,6E)-farnesyl diphosphate
Mass and charge balanced.

The same reaction in each source database:
- Rhea 68508: (2E,6E)-farnesyl diphosphate = (Z)-beta-farnesene + diphosphate
